mmu-miR-708-5p
Mus musculus, miRTarBase

Content: experimentally tested microRNA to target interactions; genes are those of the organism named

Weak evidence from HITS-CLIP, PMID 21258322 (4):
- Ccdc50 (coiled-coil domain containing 50)
- Rasal2 (RAS protein activator like 2)
- Pi15 (peptidase inhibitor 15)
- Prlr (prolactin receptor)

Weak evidence from HITS-CLIP, PMID 23597149 (1):
- Elovl1 (ELOVL fatty acid elongase 1)

Weak evidence from HITS-CLIP, PMID 25083871 (2):
Gjc3, Nav2
